Phospho-alpha-glucans (cpd27862) in ModelSEED biochemistry

formula C24H39O24PR2, charge -2; SMILES *O[C@H]1O[C@H](CO)[C@@H](O[C@H]2O[C@H](COP(=O)([O-])[O-])[C@@H](O[C@H]3O[C@H](CO)[C@@H](O[C@H]4O[C@H](CO)[C@@H](O*)[C@H](O)[C@H]4O)[C@H](O)[C@H]3O)[C@H](O)[C@H]2O)[C@H](O)[C@H]1O

Synonyms: [6-O-phospho-alpha-glucan]

MetaCyc Phospho-alpha-glucans

Formed in:
- H2O + ATP + Alpha-D-Glucans <=> Phosphate + AMP + 2 H+ + Phospho-alpha-glucans (rxn17726, EC 2.7.9.4)
Consumed in:
- H2O + ATP + Phospho-alpha-glucans <=> Phosphate + AMP + 2 H+ + O-phospho-phospho-alpha-glucans (rxn17728, EC 2.7.9.5)